Particulate Matter (part 12 of 42)
Mus musculus, Comparative Toxicogenomics Database, MeSH D052638

- [Vehicle Emissions results in increased abundance of Particulate Matter] which results in increased expression of FAP mRNA (PMID 34429070)
- [Particulate Matter results in increased abundance of Nitrates] which results in increased expression of FAR1 mRNA (PMID 35964746)
- [Air Pollutants results in increased abundance of Particulate Matter] which results in decreased expression of FAR2 mRNA (PMID 39002939)
- [Air Pollutants results in increased abundance of Particulate Matter] which results in increased expression of FARP1 mRNA (PMID 32579111)
- [Particulate Matter results in increased abundance of Nitrates] which results in increased expression of FARSA mRNA (PMID 35964746)
- [Particulate Matter results in increased abundance of Nitrates] which results in increased expression of FARSB mRNA (PMID 35964746)
- [Air Pollutants results in increased abundance of Particulate Matter] which results in increased expression of FAS mRNA (PMID 36008994)
- [Air Pollutants results in increased abundance of Particulate Matter] which affects the expression of FASN mRNA (PMID 32780721)
- [[Air Pollutants results in increased abundance of Particulate Matter] which co-treated with Ovalbumin] results in increased expression of FASN mRNA (PMID 32846909)
- [Particulate Matter results in increased abundance of Nitrates] which results in increased expression of FASN mRNA (PMID 35964746)
- [Air Pollutants results in increased abundance of Particulate Matter] which results in decreased expression of FATP1 protein (PMID 39002939)
- [Particulate Matter results in increased abundance of Nitrates] which results in increased expression of FAU mRNA (PMID 35964746)
- [Air Pollutants results in increased abundance of Particulate Matter] which results in increased expression of FBF1 mRNA (PMID 32579111)
- [Particulate Matter results in increased abundance of Nitrates] which results in increased expression of FBL mRNA (PMID 35964746)
- [Air Pollutants results in increased abundance of Particulate Matter] which results in increased expression of FBLN2 mRNA (PMID 32579111, 34356074)
- [Air Pollutants results in increased abundance of Particulate Matter] which results in increased expression of FBLN5 mRNA (PMID 36008994)
- [Air Pollutants results in increased abundance of Particulate Matter] which results in decreased expression of FBP1 mRNA (PMID 32579111)
- N-(3,5-bis(trifluoromethyl)phenyl)-5-chloro-2-hydroxybenzamide inhibits the reaction [Particulate Matter results in increased expression of FBP1 protein] (PMID 29635361)
- [Air Pollutants results in increased abundance of Particulate Matter] which results in increased expression of FBP2 mRNA (PMID 32780721)
- [Particulate Matter results in increased abundance of Nitrates] which results in increased expression of FBRS mRNA (PMID 35964746)
- [Air Pollutants results in increased abundance of Particulate Matter] which results in increased expression of FBRSL1 mRNA (PMID 32579111)
- [Particulate Matter results in increased abundance of Nitrates] which results in increased expression of FBXL14 mRNA (PMID 35964746)
- [Air Pollutants results in increased abundance of Particulate Matter] which results in increased expression of FBXL16 mRNA (PMID 32579111)
- [Air Pollutants results in increased abundance of Particulate Matter] which results in increased expression of FBXL18 mRNA (PMID 32579111)
- [Air Pollutants results in increased abundance of Particulate Matter] which results in increased expression of FBXL19 mRNA (PMID 32579111)
- [Air Pollutants results in increased abundance of Particulate Matter] which results in increased expression of FBXL20 mRNA (PMID 32579111)
- [Air Pollutants results in increased abundance of Particulate Matter] which results in decreased expression of FBXL5 mRNA (PMID 29883952)
- [Particulate Matter results in increased abundance of Nitrates] which results in increased expression of FBXL8 mRNA (PMID 35964746)
- [Air Pollutants results in increased abundance of Particulate Matter] which results in increased expression of FBXO21 mRNA (PMID 32579111)
- [Particulate Matter results in increased abundance of Nitrates] which results in increased expression of FBXO22 mRNA (PMID 35964746)
- [Particulate Matter results in increased abundance of Nitrates] which results in increased expression of FBXO25 mRNA (PMID 35964746)
- [Air Pollutants results in increased abundance of Particulate Matter] which results in increased expression of FBXO31 mRNA (PMID 32579111)
- [Vehicle Emissions results in increased abundance of Particulate Matter] which results in increased expression of FBXO40 mRNA (PMID 34609516)
- [Air Pollutants results in increased abundance of Particulate Matter] which results in increased expression of FBXO41 mRNA (PMID 32579111)
- [Air Pollutants results in increased abundance of Particulate Matter] which results in decreased expression of FBXO5 mRNA (PMID 36008994)
- [Particulate Matter results in increased abundance of Nitrates] which results in increased expression of FBXO6 mRNA (PMID 35964746)
- [Particulate Matter results in increased abundance of Nitrates] which results in increased expression of FBXW5 mRNA (PMID 35964746)
- [Particulate Matter results in increased abundance of Nitrates] which results in increased expression of FCER2A mRNA (PMID 35964746)
- [Particulate Matter results in increased abundance of Nitrates] which results in increased expression of FCF1 mRNA (PMID 35964746)
- [Air Pollutants results in increased abundance of Particulate Matter] which results in increased expression of FCGR1 mRNA (PMID 34356074)
- [Particulate Matter results in increased abundance of Nitrates] which results in increased expression of FCGR2B mRNA (PMID 35964746)
- [Vehicle Emissions results in increased abundance of Particulate Matter] which results in decreased expression of FCGR4 mRNA (PMID 36246901)
- [Particulate Matter results in increased abundance of Nitrates] which results in increased expression of FCHO1 mRNA (PMID 35964746)
- [Particulate Matter results in increased abundance of Nitrates] which results in increased expression of FCHSD2 mRNA (PMID 35964746)
- [Particulate Matter results in increased abundance of Nitrates] which results in increased expression of FCMR mRNA (PMID 35964746)
- [Particulate Matter results in increased abundance of Nitrates] which results in increased expression of FCRL1 mRNA (PMID 35964746)
- [Air Pollutants results in increased abundance of Particulate Matter] which results in increased expression of FCRL6 mRNA (PMID 39002939)
- [Particulate Matter results in increased abundance of Nitrates] which results in increased expression of FCRLA mRNA (PMID 35964746)
- [Air Pollutants results in increased abundance of Particulate Matter] which results in decreased expression of FDFT1 mRNA (PMID 29883952)
- [Air Pollutants results in increased abundance of Particulate Matter] which results in decreased expression of FDPS mRNA (PMID 29883952)
- [Air Pollutants results in increased abundance of Particulate Matter] which results in increased expression of FDPS mRNA (PMID 39002939)
- [Particulate Matter results in increased abundance of Nitrates] which results in increased expression of FEM1A mRNA (PMID 35964746)
- [Air Pollutants results in increased abundance of Particulate Matter] which results in decreased expression of FENDRR mRNA (PMID 29883952)
- [Particulate Matter results in increased abundance of Nitrates] which results in increased expression of FERMT3 mRNA (PMID 35964746)
- [Air Pollutants results in increased abundance of Particulate Matter] which results in increased expression of FEZ1 mRNA (PMID 32579111)
- [Particulate Matter results in increased abundance of Nitrates] which results in increased expression of FEZ2 mRNA (PMID 35964746)
- SIRT1 protein inhibits the reaction [Particulate Matter results in increased expression of FGB protein] (PMID 22262770)
- [Air Pollutants results in increased abundance of Particulate Matter] which results in increased expression of FGD1 mRNA (PMID 32579111)
- [Particulate Matter results in increased abundance of Nitrates] which results in increased expression of FGD2 mRNA (PMID 35964746)
- [Air Pollutants results in increased abundance of Particulate Matter] which results in increased expression of FGD3 mRNA (PMID 34356074)
- [Particulate Matter results in increased abundance of Nitrates] which results in increased expression of FGD3 mRNA (PMID 35964746)
- [Air Pollutants results in increased abundance of Particulate Matter] which results in decreased expression of FGD5 mRNA (PMID 29883952)
- [Air Pollutants results in increased abundance of Particulate Matter] which results in increased expression of FGF22 mRNA (PMID 34416640)
- [Air Pollutants results in increased abundance of Particulate Matter] which results in decreased expression of FGFR1 mRNA (PMID 29883952)
- [Particulate Matter co-treated with Antigens, Dermatophagoides] results in increased expression of FGFR1 mRNA (PMID 34051097)
- [Vehicle Emissions results in increased abundance of Particulate Matter] which results in increased expression of FGL2 mRNA (PMID 34429070)
- [Air Pollutants results in increased abundance of Particulate Matter] which results in increased expression of FGR mRNA (PMID 36008994)
- [Particulate Matter results in increased abundance of Nitrates] which results in increased expression of FH1 mRNA (PMID 35964746)
- [Air Pollutants results in increased abundance of Particulate Matter] which results in increased expression of FHIP2B mRNA (PMID 32579111)
- [Air Pollutants results in increased abundance of Particulate Matter] which results in decreased expression of FHL1 mRNA (PMID 33241196)
- [Particulate Matter results in increased abundance of Nitrates] which results in increased expression of FHL1 mRNA (PMID 35964746)
- [Particulate Matter results in increased abundance of Nitrates] which results in increased expression of FHL3 mRNA (PMID 35964746)
- [Vehicle Emissions results in increased abundance of Particulate Matter] which results in increased expression of FIBCD1 mRNA (PMID 34429070)
- [Vehicle Emissions results in increased abundance of Particulate Matter] which results in increased expression of FIGN mRNA (PMID 34429070)
- [Air Pollutants results in increased abundance of Particulate Matter] which results in decreased expression of FIGNL2 mRNA (PMID 34356074)
- [Particulate Matter results in increased abundance of Nitrates] which results in increased expression of FILIP1L mRNA (PMID 35964746)
- [Particulate Matter results in increased abundance of Nitrates] which results in increased expression of FIP1L1 mRNA (PMID 35964746)
- [Particulate Matter co-treated with Sulfur Dioxide co-treated with Nitrogen Dioxide] results in increased expression of FIS1 protein (PMID 27521637)
- [Air Pollutants results in increased abundance of Particulate Matter] which results in decreased expression of FITM1 mRNA (PMID 29883952)
- [Particulate Matter results in increased abundance of Nitrates] which results in increased expression of FIZ1 mRNA (PMID 35964746)
- [Air Pollutants results in increased abundance of Particulate Matter] which results in increased expression of FKBP11 mRNA (PMID 34356074)
- [Particulate Matter results in increased abundance of Nitrates] which results in increased expression of FKBP15 mRNA (PMID 35964746)
- [Particulate Matter results in increased abundance of Nitrates] which results in increased expression of FKBP1A mRNA (PMID 35964746)
- [Air Pollutants results in increased abundance of Particulate Matter] which results in increased expression of FKBP3 mRNA (PMID 32579111)
- [Particulate Matter results in increased abundance of Nitrates] which results in increased expression of FKBP4 mRNA (PMID 35964746)
- [Particulate Matter results in increased abundance of Nitrates] which results in increased expression of FKBP8 mRNA (PMID 35964746)
- [Particulate Matter results in increased abundance of Nitrates] which results in increased expression of FKRP mRNA (PMID 35964746)
- [Air Pollutants results in increased abundance of Particulate Matter] which results in increased expression of FKTN mRNA (PMID 29883952)
- [Air Pollutants results in increased abundance of Particulate Matter] which results in increased expression of FLAD1 mRNA (PMID 32579111)
- 2-(4-morpholinyl)-8-phenyl-4H-1-benzopyran-4-one inhibits the reaction [Particulate Matter results in decreased expression of FLG protein] (PMID 31884678)
- 6-isopropoxy-9-oxoxanthene-2-carboxylic acid inhibits the reaction [Particulate Matter results in decreased expression of FLG protein] (PMID 31884678)
- N-(2-cyclohexyloxy-4-nitrophenyl)methanesulfonamide inhibits the reaction [Particulate Matter results in decreased expression of FLG protein] (PMID 31884678)
- [Air Pollutants results in increased abundance of Particulate Matter] which results in increased expression of FLII mRNA (PMID 32579111)
- [Particulate Matter results in increased abundance of Nitrates] which results in increased expression of FLII mRNA (PMID 35964746)
- [Air Pollutants results in increased abundance of Particulate Matter] which results in increased expression of FLNA mRNA (PMID 32579111)
- [Particulate Matter results in increased abundance of Nitrates] which results in increased expression of FLNA mRNA (PMID 35964746)
- [Air Pollutants results in increased abundance of Particulate Matter] which results in increased expression of FLNC mRNA (PMID 34356074)
- [Air Pollutants results in increased abundance of Particulate Matter] which results in increased expression of FLRT1 mRNA (PMID 32579111)
- [Air Pollutants results in increased abundance of Particulate Matter] which results in increased expression of FLRT2 mRNA (PMID 36008994)
- [Air Pollutants results in increased abundance of Particulate Matter] which results in increased expression of FLYWCH1 mRNA (PMID 32579111)
- [Particulate Matter results in increased abundance of Nitrates] which results in increased expression of FMC1 mRNA (PMID 35964746)
- [Air Pollutants results in increased abundance of Particulate Matter] which results in decreased expression of FMNL1 mRNA (PMID 29883952)
- [Air Pollutants results in increased abundance of Particulate Matter] which results in increased expression of FMNL1 mRNA (PMID 32579111)
- [Particulate Matter results in increased abundance of Nitrates] which results in increased expression of FMNL3 mRNA (PMID 35964746)
- [asarum oil results in increased abundance of Oils, Volatile] inhibits the reaction [[Ovalbumin co-treated with Particulate Matter] results in increased expression of FN1 protein] (PMID 35335934)
- Berberine inhibits the reaction [Particulate Matter results in increased expression of FN1 mRNA] (PMID 37839514)
- Dexamethasone inhibits the reaction [[Ovalbumin co-treated with Particulate Matter] results in increased expression of FN1 protein] (PMID 35335934)
- [Ovalbumin co-treated with Particulate Matter] results in increased expression of FN1 protein (PMID 35335934)
- Vitamin D inhibits the reaction [Particulate Matter results in increased expression of FN1 protein] (PMID 30698894)
- [Particulate Matter results in increased abundance of Nitrates] which results in increased expression of FNBP1 mRNA (PMID 35964746)
- [Air Pollutants results in increased abundance of Particulate Matter] which results in increased expression of FNBP1L mRNA (PMID 36008994)
- [Particulate Matter results in increased abundance of Nitrates] which results in increased expression of FNTA mRNA (PMID 35964746)
- [Air Pollutants results in increased abundance of Particulate Matter] which results in increased expression of FNTB mRNA (PMID 32579111)
- [Air Pollutants results in increased abundance of Particulate Matter] which results in decreased expression of FOS mRNA (PMID 39002939)
- [Air Pollutants results in increased abundance of Particulate Matter] which results in increased expression of FOS mRNA (PMID 20932730)
- [Air Pollutants results in increased abundance of Particulate Matter] which results in decreased expression of FOSB mRNA (PMID 39002939)
- 2-(2-amino-3-methoxyphenyl)-4H-1-benzopyran-4-one inhibits the reaction [Particulate Matter results in increased expression of FOSL1 mRNA] (PMID 14565943)
- 4-(4-fluorophenyl)-2-(4-hydroxyphenyl)-5-(4-pyridyl)imidazole inhibits the reaction [Particulate Matter results in increased expression of FOSL1 mRNA] (PMID 14565943)
- Dactinomycin inhibits the reaction [Particulate Matter results in increased expression of FOSL1 mRNA] (PMID 14565943)
- Particulate Matter promotes the reaction [FOSL1 protein binds to MMP9 promoter] (PMID 14565943)
- Particulate Matter results in increased expression of and results in increased activity of FOSL1 protein (PMID 14565943)
- pyrazolanthrone inhibits the reaction [Particulate Matter results in increased expression of FOSL1 mRNA] (PMID 14565943)
- [Air Pollutants results in increased abundance of Particulate Matter] which results in decreased expression of FOSL2 mRNA (PMID 32780721)
- [Air Pollutants results in increased abundance of Particulate Matter] which results in decreased expression of FOXC1 mRNA (PMID 29883952)
- [Air Pollutants results in increased abundance of Particulate Matter] which results in increased expression of FOXC2 mRNA (PMID 34327871)
- [Soot results in increased abundance of Particulate Matter] which results in decreased expression of FOXC2 mRNA (PMID 37981204)
- [Air Pollutants results in increased abundance of Particulate Matter] which results in decreased expression of FOXF1 mRNA (PMID 39002939)
- [Air Pollutants results in increased abundance of Particulate Matter] which results in increased expression of FOXG1 mRNA (PMID 34356074)
- [Air Pollutants results in increased abundance of Particulate Matter] which results in increased expression of FOXJ2 mRNA (PMID 32579111)
- [Air Pollutants results in increased abundance of Particulate Matter] which results in increased expression of FOXK1 mRNA (PMID 32579111)
- [Particulate Matter results in increased abundance of Nitrates] which results in increased expression of FOXK2 mRNA (PMID 35964746)
- [Air Pollutants results in increased abundance of Particulate Matter] which results in decreased expression of FOXM1 mRNA (PMID 36008994)
- [Air Pollutants results in increased abundance of Particulate Matter] which results in increased expression of FOXO3 mRNA (PMID 32579111)
- Ovalbumin promotes the reaction [Particulate Matter results in decreased expression of FOXP3 mRNA] (PMID 30969813)
- [Particulate Matter co-treated with Dietary Fats] results in decreased expression of FOXP3 mRNA (PMID 31513887)
- [Particulate Matter co-treated with Dietary Fats] results in decreased expression of FOXP3 protein (PMID 31513887)
- [Particulate Matter co-treated with Ovalbumin] results in decreased expression of FOXP3 mRNA (PMID 30969813)
- [Particulate Matter results in increased abundance of Nitrates] which results in increased expression of FOXP4 mRNA (PMID 35964746)
- [Air Pollutants results in increased abundance of Particulate Matter] which results in increased expression of FREM1 mRNA (PMID 29883952)
- [Air Pollutants results in increased abundance of Particulate Matter] which results in increased expression of FRMD6 mRNA (PMID 29883952)
- [Air Pollutants results in increased abundance of Particulate Matter] which results in decreased expression of FRS3OS mRNA (PMID 32579111)
- [Particulate Matter results in increased abundance of Nitrates] which results in increased expression of FSAF1 mRNA (PMID 35964746)
- [Air Pollutants results in increased abundance of Particulate Matter] which results in increased expression of FSCN1 mRNA (PMID 32579111)
- [Air Pollutants results in increased abundance of Particulate Matter] which results in decreased expression of FST mRNA (PMID 29883952, 32780721)
- [FSTL1 gene mutant form affects the susceptibility to Particulate Matter] which results in decreased expression of FSTL1 mRNA (PMID 21222557, 21222557)
- [Air Pollutants results in increased abundance of Particulate Matter] which results in increased expression of FSTL4 mRNA (PMID 29883952, 32579111)
- [Air Pollutants results in increased abundance of Particulate Matter] which results in decreased expression of FTH1 protein (PMID 35608139)
- [Air Pollutants results in increased abundance of Particulate Matter] which results in increased expression of FTH1 mRNA (PMID 32579111)
- ferrostatin-1 inhibits the reaction [[Air Pollutants results in increased abundance of Particulate Matter] which results in decreased expression of FTH1 protein] (PMID 35608139)
- [Air Pollutants results in increased abundance of Particulate Matter] which results in increased expression of FTL1 protein (PMID 35608139)
- ferrostatin-1 inhibits the reaction [[Air Pollutants results in increased abundance of Particulate Matter] which results in increased expression of FTL1 protein] (PMID 35608139)
- [Particulate Matter results in increased abundance of Nitrates] which results in increased expression of FTSJ3 mRNA (PMID 35964746)
- [Particulate Matter results in increased abundance of Nitrates] which results in increased expression of FUCA1 mRNA (PMID 35964746)
- [Air Pollutants results in increased abundance of Particulate Matter] which results in increased expression of FUNDC1 mRNA (PMID 32579111)
- [Particulate Matter results in increased abundance of Nitrates] which results in increased expression of FUNDC1 mRNA (PMID 35964746)
- [Air Pollutants results in increased abundance of Particulate Matter] which results in increased expression of FURIN mRNA (PMID 32579111)
- [Vehicle Emissions results in increased abundance of Particulate Matter] which results in increased expression of FUT4-PS1 mRNA (PMID 34609516)
- [Air Pollutants results in increased abundance of Particulate Matter] which results in decreased expression of FUT7 mRNA (PMID 32579111)
- [Particulate Matter results in increased abundance of Nitrates] which results in increased expression of FUZ mRNA (PMID 35964746)
- [Air Pollutants results in increased abundance of Particulate Matter] which results in increased expression of FXN mRNA (PMID 32579111)
- [Particulate Matter results in increased abundance of Nitrates] which results in increased expression of FXR2 mRNA (PMID 35964746)
- [FXYD5 gene mutant form affects the susceptibility to Particulate Matter] which results in decreased expression of FXYD5 mRNA (PMID 21222557, 21222557)
- [Air Pollutants results in increased abundance of Particulate Matter] which results in decreased expression of FXYD7 mRNA (PMID 29883952)
- [Particulate Matter results in increased abundance of Nitrates] which results in increased expression of FYN mRNA (PMID 35964746)
- [Air Pollutants results in increased abundance of Particulate Matter] which results in increased expression of FYTTD1 mRNA (PMID 32579111)
- [Vehicle Emissions results in increased abundance of Particulate Matter] which results in increased expression of FZD4 mRNA (PMID 36246901)
- [Air Pollutants results in increased abundance of Particulate Matter] which results in decreased expression of FZD8 mRNA (PMID 29883952)
- [Particulate Matter results in increased abundance of Nitrates] which results in increased expression of G3BP1 mRNA (PMID 35964746)
- [Air Pollutants results in increased abundance of Particulate Matter] which affects the expression of G3BP2 mRNA (PMID 29883952)
- N-(3,5-bis(trifluoromethyl)phenyl)-5-chloro-2-hydroxybenzamide inhibits the reaction [Particulate Matter results in increased expression of G6PC1 protein] (PMID 29635361)
- [Particulate Matter results in increased abundance of Nitrates] which results in increased expression of G6PC3 mRNA (PMID 35964746)
- NFE2L2 gene mutant form inhibits the reaction [Particulate Matter results in increased expression of G6PDX mRNA] (PMID 18614404)
- [Particulate Matter results in increased abundance of Nitrates] which results in increased expression of GAA mRNA (PMID 35964746)
- [Particulate Matter results in increased abundance of Nitrates] which results in increased expression of GABARAPL1 mRNA (PMID 35964746)
- [Air Pollutants results in increased abundance of Particulate Matter] which results in increased expression of GABARAPL2 mRNA (PMID 32579111)
- [Air Pollutants results in increased abundance of Particulate Matter] which results in increased expression of GABBR2 mRNA (PMID 32579111)
- [Vehicle Emissions results in increased abundance of Particulate Matter] which results in increased expression of GABRA2 mRNA (PMID 34429070)
- [Vehicle Emissions results in increased abundance of Particulate Matter] which results in decreased expression of GABRA5 mRNA (PMID 38056096)
- [Vehicle Emissions results in increased abundance of Particulate Matter] which results in decreased expression of GABRB1 mRNA (PMID 38056096)
- [Vehicle Emissions results in increased abundance of Particulate Matter] which results in decreased expression of GABRB2 mRNA (PMID 38056096)
- [Vehicle Emissions results in increased abundance of Particulate Matter] which results in decreased expression of GABRB3 mRNA (PMID 38056096)
- [Vehicle Emissions results in increased abundance of Particulate Matter] which results in decreased expression of GABRB4 mRNA (PMID 38056096)
- [Air Pollutants results in increased abundance of Particulate Matter] which results in increased expression of GABRG1 mRNA (PMID 32579111)
- [Vehicle Emissions results in increased abundance of Particulate Matter] which results in increased expression of GAD1 mRNA (PMID 34429070)
- [Air Pollutants results in increased abundance of Particulate Matter] which results in increased expression of GADD45A mRNA (PMID 36008994)
- [Air Pollutants results in increased abundance of Particulate Matter] which results in increased expression of GADD45B mRNA (PMID 36008994)
- [Air Pollutants results in increased abundance of Particulate Matter] which results in decreased expression of GADD45G mRNA (PMID 32780721)
- [Air Pollutants results in increased abundance of Particulate Matter] which results in increased expression of GADD45G mRNA (PMID 34356074)
- [Particulate Matter results in increased abundance of Nitrates] which results in increased expression of GADD45G mRNA (PMID 35964746)
- [Air Pollutants results in increased abundance of Particulate Matter] which results in increased expression of GAK mRNA (PMID 32579111)
- [Particulate Matter results in increased abundance of Nitrates] which results in increased expression of GAK mRNA (PMID 35964746)
- [Air Pollutants results in increased abundance of Particulate Matter] which results in increased expression of GAL3ST3 mRNA (PMID 32579111)
- [Air Pollutants results in increased abundance of Particulate Matter] which results in decreased expression of GALE mRNA (PMID 32780721)
- [Particulate Matter results in increased abundance of Nitrates] which results in increased expression of GALK1 mRNA (PMID 35964746)
- [Air Pollutants results in increased abundance of Particulate Matter] which results in increased expression of GALNS mRNA (PMID 29883952)
- [Particulate Matter results in increased abundance of Nitrates] which results in increased expression of GALNS mRNA (PMID 35964746)
- [Vehicle Emissions results in increased abundance of Particulate Matter] which results in increased expression of GALNT10 mRNA (PMID 34429070)
- [Air Pollutants results in increased abundance of Particulate Matter] which results in decreased expression of GALNT15 mRNA (PMID 34416640)
- [Air Pollutants results in increased abundance of Particulate Matter] which results in increased expression of GALNT2 mRNA (PMID 32579111)
- [Air Pollutants results in increased abundance of Particulate Matter] which results in increased expression of GALNT3 mRNA (PMID 36008994)
- [Air Pollutants results in increased abundance of Particulate Matter] which results in decreased expression of GAMT mRNA (PMID 36008994)
- [Air Pollutants results in increased abundance of Particulate Matter] which results in increased expression of GAN mRNA (PMID 32579111)
- [Particulate Matter results in increased abundance of Nitrates] which results in increased expression of GANAB mRNA (PMID 35964746)
- [Air Pollutants results in increased abundance of Particulate Matter] which results in increased expression of GAPVD1 mRNA (PMID 32579111)
- [Particulate Matter results in increased abundance of Nitrates] which results in increased expression of GAR1 mRNA (PMID 35964746)
- [Air Pollutants results in increased abundance of Particulate Matter] which results in decreased expression of GARIN1A mRNA (PMID 32579111)
- [Particulate Matter results in increased abundance of Nitrates] which results in increased expression of GARS1 mRNA (PMID 35964746)
- [Air Pollutants results in increased abundance of Particulate Matter] which results in increased expression of GART mRNA (PMID 34356074)
- [Particulate Matter results in increased abundance of Nitrates] which results in increased expression of GART mRNA (PMID 35964746)
- [Air Pollutants results in increased abundance of Particulate Matter] which results in decreased expression of GAS1 mRNA (PMID 29883952)
- [Particulate Matter results in increased abundance of Nitrates] which results in increased expression of GAS2L1 mRNA (PMID 35964746)
- GATA3 protein affects the reaction [[Particulate Matter co-treated with Antigens, Dermatophagoides] results in increased expression of IL13 protein] (PMID 27315767)
- [Particulate Matter results in increased abundance of Nitrates] which results in increased expression of GATAD1 mRNA (PMID 35964746)
- [Particulate Matter results in increased abundance of Nitrates] which results in increased expression of GATC mRNA (PMID 35964746)
